Ubiquitinated heromone a factor receptor (Pheromone a factor receptor, STE3, UniProt P06783)

Organism: Saccharomyces cerevisiae S288C

Function:
Receptor for a factor pheromone; couples to MAP kinase cascade to mediate pheromone response; transcribed in alpha cells and required for mating by alpha cells, ligand bound receptors endocytosed and recycled to the plasma membrane; GPCR. - SGD

Regulation:
E3 ubiquitin-protein ligase RSP5 inhibits (-) Ubiquitinated heromone a factor receptor